Causal activity model. Organism: Mus musculus.

1. ABC-type vitamin B12 transporter activity, enabled by Abcc1 [PMID 19897579]
   ends in: extracellular region (part of blood) [PMID 19897579]
   occurs in: basal plasma membrane (part of enterocyte (part of ileum)) [PMID 19897579]
   part of: cobalamin transport [PMID 19897579]
   starts from: cytosol (part of enterocyte (part of ileum)) [PMID 19897579]
   provides input for step 2 (Tcn2, Tcn2 molecular carrier activity)

2. molecular carrier activity, enabled by Tcn2 [PMID 21655200]; Tcn2 [PMID 237480]
   has part: cobalamin binding [PMID 21655200]
   occurs in: extracellular region (part of blood) [PMID 21655200]; external side of plasma membrane [PMID 237480]
   part of: cobalamin transport [PMID 21655200]
   directly positively regulates (+) step 3 (Cd320 cargo receptor activity)

3. cargo receptor activity, enabled by Cd320 [PMID 23430977]
   occurs in: plasma membrane [PMID 23430977]
   part of: cobalamin transport [PMID 23430977]
   provides input for step 4 (peptidase activity)

4. peptidase activity
   occurs in: lysosomal lumen
   part of: cobalamin transport

5. cobalamin binding, enabled by Tcn2 [PMID 21655200]
Other statements:
- lysosomal lumen (part of enterocyte (part of ileum))

Gene products: Abcc1, Cd320, Tcn2

Model: cobalamin transport 2, distribution to tissues (Mouse)
Sourced From: R-HSA-196741 and R-HSA-3095901